Organism: Saccharomyces cerevisiae S288C
Source: CYC2008 curated catalogue

Subunits:
- OCA1
- OCA2
- SIW14
- YCR095C
- YDR067C
- YHL029C

Method: Affinity Capture-MS
References: PMID 17370254

Complex: OCA complex